IWR-1 compound
Danio rerio, Comparative Toxicogenomics Database, MeSH C585534

Interactions in context:
- IWR-1 compound inhibits the reaction [Cysteamine results in decreased expression of PPARG mRNA] (PMID 37236339)

Effects on cell and tissue processes:
- IWR-1 compound inhibits the reaction [mefenoxam affects macrophage homeostasis], in Embryo, Nonmammalian, Head (PMID 34863748)
- IWR-1 compound inhibits the reaction [mefenoxam affects neutrophil homeostasis], in Embryo, Nonmammalian, Hematopoietic System, Tail (PMID 34863748)
